Pathway: biotin biosynthesis
Organism: Bacillus subtilis subsp. natto

Class: Cofactor biosynthesis

Member: Putative 8-amino-7-oxononanoate synthase, gene bioF, UniProt Q8KZM9, EC 2.3.1.47
  6-carboxyhexanoyl-[ACP] + L-alanine + H(+) = (8S)-8-amino-7-oxononanoate + holo-[ACP] + CO2 [RHEA:42288]
  Cofactors: pyridoxal 5'-phosphate

Sub-pathway: biotin from 7,8-diaminononanoate
Step 1 of 2: ATP-dependent dethiobiotin synthetase BioD, gene bioD, UniProt Q8KZM8, EC 6.3.3.3
  (7R,8S)-7,8-diammoniononanoate + CO2 + ATP = (4R,5S)-dethiobiotin + ADP + phosphate + 3 H(+) [RHEA:15805]
  Cofactors: Mg(2+)
  Location: Cytoplasm
  Evidence for the pathway: by sequence model
Step 2 of 2: Biotin synthase, gene bioB, UniProt Q8KZM7, EC 2.8.1.6
  (4R,5S)-dethiobiotin + (sulfur carrier)-SH + 2 reduced [2Fe-2S]-[ferredoxin] + 2 S-adenosyl-L-methionine = (sulfur carrier)-H + biotin + 2 5'-deoxyadenosine + 2 L-methionine + 2 oxidized [2Fe-2S]-[ferredoxin] [RHEA:22060]
  Cofactors: [4Fe-4S] cluster, [2Fe-2S] cluster
  Evidence for the pathway: by sequence model
